L-cysteinyl-[cysteine desulfurase] + L-cysteine = S-sulfanyl-L-cysteinyl-[cysteine desulfurase] + L-alanine
Rhea reaction RHEA:17457

Left side:
- L-cysteinyl-[cysteine desulfurase]: GENERIC:12158; reactive part L-cysteine residue (CHEBI:29950)
- L-cysteine [L-cysteine zwitterion]: CHEBI:35235; formula C3H7NO2S, charge 0; SMILES [NH3+][C@@H](CS)C(=O)[O-]
Right side:
- S-sulfanyl-L-cysteinyl-[cysteine desulfurase]: GENERIC:12157; reactive part S-sulfanyl-L-cysteine residue (CHEBI:61963)
- L-alanine [L-alanine zwitterion]: CHEBI:57972; formula C3H7NO2, charge 0; SMILES C[C@H]([NH3+])C(=O)[O-]
Reaction SMILES (left to right): *N[C@@H](CS)C(*)=O.[NH3+][C@@H](CS)C(=O)[O-]>>*N[C@@H](CSS)C(*)=O.C[C@H]([NH3+])C(=O)[O-]
Status: approved, chemically balanced.
Cross-references: EcoCyc RXN0-308; MetaCyc RXN0-308; KEGG R07460
Comment: RHEA:17457 part of RHEA:43892

Enzymes curated in Swiss-Prot (4 proteins, 4 organisms):
- Homo sapiens (Human): NFS1, Cysteine desulfurase (Q9Y697; experimental; PMID:18650437, PMID:23593335)
- Mus musculus (Mouse): Nfs1, Cysteine desulfurase (Q9Z1J3; by similarity)
- Pongo abelii (Sumatran orangutan) (Pongo pygmaeus abelii): NFS1, Cysteine desulfurase (Q5RDE7; by similarity)
- Rattus norvegicus (Rat): Nfs1, Cysteine desulfurase (Q99P39; by similarity)

Literature: PMID:8464885, PMID:12382038, PMID:12714048
